Curated chemical-gene interactions, Comparative Toxicogenomics Database
Organism: Homo sapiens

Interactions in context:
- NAT2 protein results in increased acetylation of and results in increased activity of the compound (PMID 12067565)

Compound: 2-hydroxyamino-3-methylimidazolo(4,5-f)quinoline (MeSH C032012)
